Reaction: Trimethylamine N-oxide <-> Formaldehyde + Dimethylamine (SABIO-RK)
Pathways: Metabolic pathways; Methane metabolism; Microbial metabolism in diverse environments
KEGG Reaction: R02512